MetaCyc pathway class: Sugar Alcohol Degradation

ModelSEED biochemistry holds 126 reactions in this class.

Broader classes: Sugar Derivative Degradation; Secondary Metabolite Degradation; Degradation/Utilization/Assimilation

Narrower classes: D-arabinose Degradation; Erythritol Degradation; L-arabinose Degradation

Pathways whose reactions all fall in this class (41):
- acetaldehyde biosynthesis I (1 reactions)
- acetate and ATP formation from acetyl-CoA I (2 reactions)
- D-altritol and galactitol degradation (4 reactions)
- D-arabinose degradation I (5 reactions)
- D-arabinose degradation II (3 reactions)
- D-arabinose degradation III (6 reactions)
- D-arabitol degradation (2 reactions)
- D-mannose degradation (1 reactions)
- D-sorbitol degradation I (3 reactions)
- D-sorbitol degradation II (2 reactions)
- D-threitol degradation (4 reactions)
- D-xylose degradation I (5 reactions)
- D-xylose degradation II (2 reactions)
- D-xylose degradation III (6 reactions)
- D-xylose degradation IV (7 reactions)
- erythritol degradation I (5 reactions)
- erythritol degradation II (3 reactions)
- ethanol degradation I (2 reactions)
- galactitol degradation (6 reactions)
- glycolysis II (from fructose 6-phosphate) (12 reactions)
- hexitol fermentation to lactate, formate, ethanol and acetate (21 reactions)
- L-arabinose degradation I (5 reactions)
- L-arabinose degradation II (5 reactions)
- L-arabinose degradation III (16 reactions)
- L-arabinose degradation IV (16 reactions)
- L-lyxose degradation (4 reactions)
- L-threitol degradation (4 reactions)
- mannitol biosynthesis (1 reactions)
- mannitol cycle (4 reactions)
- mannitol degradation I (1 reactions)
- mannitol degradation II (5 reactions)
- myo-, chiro- and scyllo-inositol degradation (12 reactions)
- myo-inositol degradation I (9 reactions)
- myo-inositol degradation II (6 reactions)
- pyruvate fermentation to acetate IV (3 reactions)
- pyruvate fermentation to ethanol I (3 reactions)
- pyruvate fermentation to lactate (1 reactions)
- ribitol degradation (2 reactions)
- superpathway of hexitol degradation (bacteria) (21 reactions)
- superpathway of pentose and pentitol degradation (59 reactions)
- xylitol degradation (2 reactions)